# dephospho-[reductase kinase] kinase
EC 2.7.11.3
Class: Transferases > Transferring phosphorus-containing groups > Protein-serine/threonine kinases
Systematic name: ATP:dephospho-{[hydroxymethylglutaryl-CoA reductase (NADPH)] kinase} phosphotransferase
Also called: AMP-activated kinase; AMP-activated protein kinase kinase; hydroxymethylglutaryl coenzyme A reductase kinase kinase; hydroxymethylglutaryl coenzyme A reductase kinase kinase (phosphorylating); reductase kinase; reductase kinase kinase; STK30

Reaction:
* ATP + dephospho-{[hydroxymethylglutaryl-CoA reductase (NADPH)] kinase} = ADP + {[hydroxymethylglutaryl-CoA reductase (NADPH)] kinase}

Reactions in KEGG:
* ATP + Dephospho-[[hydroxymethylglutaryl-CoA reductase (NADPH)]kinase] <=> ADP + [[Hydroxymethylglutaryl-CoA reductase (NADPH)]kinase] (R04589)

Substrates:
* ATP; dephospho-{[hydroxymethylglutaryl-CoA reductase (NADPH)] kinase}

Products:
* ADP; {[hydroxymethylglutaryl-CoA reductase (NADPH)] kinase}

Comment:
* The enzyme is activated by AMP and is specific for its substrate. Phosphorylates and activates EC 2.7.11.31, [hydroxymethylglutaryl-CoA reductase (NADPH)] kinase, that has been inactivated by EC 3.1.3.16, protein-serine/threonine phosphatase.

History:
* EC 2.7.11.3 created 1984 as EC 2.7.1.110, transferred 2005 to EC 2.7.11.3

References:
* Beg ZH et al. Characterization and regulation of reductase kinase, a protein kinase that modulates the enzymic activity of 3-hydroxy-3-methylglutaryl-coenzyme A reductase. Proc Natl Acad Sci U S A 76:4375-9 (1979) PMID:291971
* Ingebritsen TS et al. Reversible modulation of the activities of both liver microsomal hydroxymethylglutaryl coenzyme A reductase and its inactivating enzyme. Evidence for regulation by phosphorylation-dephosphorylation. Biochem Biophys Res Commun 81:1268-77 (1978) PMID:666819
* Beg ZH et al. Phosphorylation of hepatic 3-hydroxy-3-methylglutaryl coenzyme A reductase and modulation of its enzymic activity by calcium-activated and phospholipid-dependent protein kinase. J Biol Chem 260:1682-7 (1985) PMID:3155737
* Clarke PR and Hardie DG. Regulation of HMG-CoA reductase: identification of the site phosphorylated by the AMP-activated protein kinase in vitro and in intact rat liver. EMBO J 9:2439-46 (1990) PMID:2369897
* Sato R et al. Replacement of serine-871 of hamster 3-hydroxy-3-methylglutaryl-CoA reductase prevents phosphorylation by AMP-activated kinase and blocks inhibition of sterol synthesis induced by ATP depletion. Proc Natl Acad Sci U S A 90:9261-5 (1993) PMID:8415689
